Left side:
- 1,2-di-(9Z-octadecenoyl)-sn-glycero-3-phospho-(1'-sn-glycerol-3'-phosphate) [1,2-dioleoyl-sn-glycero-3-phospho-(1'-sn-glycerol-3'-phosphate)(3−)]: CHEBI:78907; formula C42H77O13P2, charge -3; SMILES CCCCCCCC/C=C\CCCCCCCC(=O)OC[C@H](COP(=O)([O-])OC[C@@H](O)COP(=O)([O-])[O-])OC(=O)CCCCCCC/C=C\CCCCCCCC
- H2O [water]: CHEBI:15377; formula H2O, charge 0; SMILES O
Right side:
- 1,2-di-(9Z-octadecenoyl)-sn-glycero-3-phospho-(1'-sn-glycerol) [1,2-dioleoyl-sn-glycero-3-phospho-(1'-sn-glycerol)(1−)]: CHEBI:75163; formula C42H78O10P, charge -1; SMILES CCCCCCCC/C=C\CCCCCCCC(=O)OC[C@H](COP(=O)([O-])OC[C@@H](O)CO)OC(=O)CCCCCCC/C=C\CCCCCCCC
- phosphate [hydrogenphosphate]: CHEBI:43474; formula HO4P, charge -2; SMILES O=P([O-])([O-])O
Reaction SMILES (left to right): CCCCCCCC/C=C\CCCCCCCC(=O)OC[C@H](COP(=O)([O-])OC[C@@H](O)COP(=O)([O-])[O-])OC(=O)CCCCCCC/C=C\CCCCCCCC.[H]O[H]>>CCCCCCCC/C=C\CCCCCCCC(=O)OC[C@H](COP(=O)([O-])OC[C@@H](O)CO)OC(=O)CCCCCCC/C=C\CCCCCCCC.O=P([O-])([O-])O
Status: approved, chemically balanced.

Enzymes curated in Swiss-Prot (5 proteins, 5 organisms):
- Mus musculus (Mouse): Ptpmt1, Phosphatidylglycerophosphatase and protein-tyrosine phosphatase 1 (Q66GT5; physiological direction left-to-right; experimental; PMID:21730175)
- Danio rerio (Zebrafish) (Brachydanio rerio): ptpmt1, Phosphatidylglycerophosphatase and protein-tyrosine phosphatase 1 (A1L293; physiological direction left-to-right; by similarity)
- Drosophila melanogaster (Fruit fly): PTPMT1, Phosphatidylglycerophosphatase and protein-tyrosine phosphatase 1 (Q86BN8; physiological direction left-to-right; by similarity)
- Homo sapiens (Human): PTPMT1, Phosphatidylglycerophosphatase and protein-tyrosine phosphatase 1 (Q8WUK0; physiological direction left-to-right; by similarity)
- Rattus norvegicus (Rat): Ptpmt1, Phosphatidylglycerophosphatase and protein-tyrosine phosphatase 1 (P0C089; physiological direction left-to-right; by similarity)

Literature: PMID:21730175

These participants make up RHEA:42304: 1,2-di-(9Z-octadecenoyl)-sn-glycero-3-phospho-(1'-sn-glycerol-3'-phosphate) + H2O = 1,2-di-(9Z-octadecenoyl)-sn-glycero-3-phospho-(1'-sn-glycerol) + phosphate
Specific form of: a 1,2-diacyl-sn-glycero-3-phospho-(1'-sn-glycero-3'-phosphate) + H2O = a 1,2-diacyl-sn-glycero-3-phospho-(1'-sn-glycerol) + phosphate (RHEA:33751)
